Omidenepag (USAN/INN)
KEGG drug D10965

## Properties
  Formula: C23H22N6O4S
  Exact mass: 478.1423
  Mol weight: 478.53

## Efficacy
  Antiglaucoma, Prostaglandin E2 receptor agonist

## Targets
  PTGER2

## Pathways of the targets
  Neuroactive ligand-receptor interaction (hsa04080)

## Metabolism
  Enzyme: CES1

## Class
  Ophthalmic agent
  DG03201  Intraocular pressure lowering agent
  Metabolizing enzyme substrate
  DG02970  CES substrate
  DG03241  CES1 substrate

## Classification
  Anatomical Therapeutic Chemical (ATC) classification > S SENSORY ORGANS > S01 OPHTHALMOLOGICALS > S01E ANTIGLAUCOMA PREPARATIONS AND MIOTICS > S01EX Other antiglaucoma preparations > S01EX06 Omidenepag
  Drug groups > Ophthalmic agent > DG03201  Intraocular pressure lowering agent > DG02831  Omidenepag
  Drug groups > Metabolizing enzyme substrate > DG02970  CES substrate > DG03241  CES1 substrate > DG02831  Omidenepag
  Target-based classification of drugs > G Protein-coupled receptors > Rhodopsin family > Prostaglandin > PTGER2
  Drug metabolizing enzymes and transporters [br08309.html] > Drug metabolizing enzymes

## Comment
  Treatment of open-angle glaucoma and ocular hypertension
  ATC code: S01EX06
  Chemical structure group: DG02831
  Product (DG02831): D10966<JP/US>

## Cross-references
  CAS: 1187451-41-7
  PubChem: 342581814
